Compound: Dimethyl telluride
KEGG compound C02677

Properties
* Formula: C2H6Te
* Exact mass: 159.9532
* Mol weight: 157.67

Cross-references
* CAS: 593-80-6
* PubChem: 5647
* ChEBI: 4613
* NIKKAJI: J6.770I
